Left side:
- (1H-pyrrole-2-carbonyl)-[peptidyl-carrier protein]: GENERIC:14110; reactive part O-[S-(1H-pyrrole-2-carbonyl)pantetheine-4'-phosphoryl]serine residue (CHEBI:138623)
- FADH2 [FADH2(2−)]: CHEBI:58307; formula C27H33N9O15P2, charge -2; SMILES Cc1cc2c(cc1C)N(C[C@H](O)[C@H](O)[C@H](O)COP(=O)([O-])OP(=O)([O-])OC[C@H]1O[C@@H](n3cnc4c(N)ncnc43)[C@H](O)[C@@H]1O)c1[nH]c(=O)[nH]c(=O)c1N2
- chloride: CHEBI:17996; formula Cl, charge -1; SMILES [Cl-]
- O2 [dioxygen]: CHEBI:15379; formula O2, charge 0; SMILES O=O
Right side:
- (5-chloro-1H-pyrrole-2-carbonyl)-[peptidyl-carrier protein]: GENERIC:14497; reactive part O-[S-(5-chloropyrrole-2-carbonyl)pantetheine-4'-phosphoryl]serine residue (CHEBI:140221)
- FAD [FAD(3−)]: CHEBI:57692; formula C27H30N9O15P2, charge -3; SMILES Cc1cc2nc3c(=O)[n-]c(=O)nc-3n(C[C@H](O)[C@H](O)[C@H](O)COP(=O)([O-])OP(=O)([O-])OC[C@H]3O[C@@H](n4cnc5c(N)ncnc54)[C@H](O)[C@@H]3O)c2cc1C
- 2 x H2O [water]: CHEBI:15377; formula H2O, charge 0; SMILES O
Reaction SMILES (left to right): *N[C@@H](COP(=O)([O-])OCC(C)(C)[C@@H](O)C(=O)NCCC(=O)NCCSC(=O)C1=CC=CN1)C(*)=O.CC1=CC2=C(C=C1C)N(C[C@H](O)[C@H](O)[C@H](O)COP(=O)([O-])OP(=O)([O-])OC[C@H]1O[C@@H](N3C=NC4=C3N=CN=C4N)[C@H](O)[C@@H]1O)C1=C(N2)C(=O)NC(=O)N1.[Cl-].O=O>>*N[C@@H](COP(=O)([O-])OCC(C)(C)[C@@H](O)C(=O)NCCC(=O)NCCSC(=O)C1=CC=C(Cl)N1)C(*)=O.CC1=CC2=C(C=C1C)N(C[C@H](O)[C@H](O)[C@H](O)COP(=O)([O-])OP(=O)([O-])OC[C@H]1O[C@@H](N3C=NC4=C3N=CN=C4N)[C@H](O)[C@@H]1O)C1=NC(=O)[N-]C(=O)C1=N2.[H]O[H].[H]O[H]
Status: approved, chemically balanced.

Enzymes curated in Swiss-Prot (1 proteins, 1 organisms):
- Pseudomonas fluorescens (strain ATCC BAA-477 / NRRL B-23932 / Pf-5): pltA, 1H-pyrrole-2-carbonyl-[peptidyl-carrier protein] chlorinase (Q4KCZ0; physiological direction left-to-right; experimental; PMID:16162666)

Literature: PMID:26416533, PMID:16162666, PMID:10094695

These participants make up RHEA:56384: (1H-pyrrole-2-carbonyl)-[peptidyl-carrier protein] + FADH2 + chloride + O2 = (5-chloro-1H-pyrrole-2-carbonyl)-[peptidyl-carrier protein] + FAD + 2 H2O
Cross-references: MetaCyc RXN-19081; KEGG R12021
Comment: RHEA:56384 part of RHEA:56380
